# 3-hydroxypropionate dehydrogenase (NADP+)
KEGG ortholog K15039
EC: 1.1.1.298

## Reactions catalysed
3-Hydroxypropanoate + NADP+ <=> 3-Oxopropanoate + NADPH + H+ (R09289)

## Pathways
Carbon fixation pathways in prokaryotes (map00720)
Metabolic pathways (map01100)
Microbial metabolism in diverse environments (map01120)
Carbon metabolism (map01200)

## Modules
Hydroxypropionate-hydroxybutylate cycle (M00375)

## Functional classification
Enzymes > 1. Oxidoreductases > 1.1  Acting on the CH-OH group of donors > 1.1.1  With NAD+ or NADP+ as acceptor > 1.1.1.298  3-hydroxypropionate dehydrogenase (NADP+)

## Cross-references
COG: COG1250

## References
Ramos-Vera WH et al. Identification of missing genes and enzymes for autotrophic carbon fixation in crenarchaeota. J Bacteriol 193:1201-11 (2011) doi:10.1128/JB.01156-10
